Organism: Histophilus somni (strain 129Pt) (Haemophilus somnus)

Member: Thymidylate synthase, gene thyA (HS_1619), UniProt Q0I563, EC 2.1.1.45
  dUMP + (6R)-5,10-methylene-5,6,7,8-tetrahydrofolate = 7,8-dihydrofolate + dTMP [RHEA:12104]
  Location: Cytoplasm
  Evidence for the pathway: by sequence model

Pathway: dTTP biosynthesis (pyrimidine metabolism) in Histophilus somni (strain 129Pt) (Haemophilus somnus).
